RHEA:78311: dAMP + dATP = 2 dADP

Left side:
- dAMP [2'-deoxyadenosine 5'-monophosphate(2−)]: CHEBI:58245; formula C10H12N5O6P, charge -2; SMILES Nc1ncnc2c1ncn2[C@H]1C[C@H](O)[C@@H](COP(=O)([O-])[O-])O1
- dATP [dATP(4−)]: CHEBI:61404; formula C10H12N5O12P3, charge -4; SMILES Nc1ncnc2c1ncn2[C@H]1C[C@H](O)[C@@H](COP(=O)([O-])OP(=O)([O-])OP(=O)([O-])[O-])O1
Right side:
- 2 x dADP [dADP(3−)]: CHEBI:57667; formula C10H12N5O9P2, charge -3; SMILES Nc1ncnc2c1ncn2[C@H]1C[C@H](O)[C@@H](COP(=O)([O-])OP(=O)([O-])[O-])O1
Reaction SMILES (left to right): NC1=NC=NC2=C1N=CN2[C@H]1C[C@H](O)[C@@H](COP(=O)([O-])[O-])O1.NC1=NC=NC2=C1N=CN2[C@H]1C[C@H](O)[C@@H](COP(=O)([O-])OP(=O)([O-])OP(=O)([O-])[O-])O1>>NC1=NC=NC2=C1N=CN2[C@H]1C[C@H](O)[C@@H](COP(=O)([O-])OP(=O)([O-])[O-])O1.NC1=NC=NC2=C1N=CN2[C@H]1C[C@H](O)[C@@H](COP(=O)([O-])OP(=O)([O-])[O-])O1
Status: approved, chemically balanced.

Enzymes curated in Swiss-Prot (9 proteins, 9 organisms):
- Gallus gallus (Chicken): AK1, Adenylate kinase isoenzyme 1 (P05081; experimental; PMID:2161682)
- Bos taurus (Bovine): AK1, Adenylate kinase isoenzyme 1 (P00570; by similarity)
- Cyprinus carpio (Common carp): ak1, Adenylate kinase isoenzyme 1 (P12115; by similarity)
- Homo sapiens (Human): AK1, Adenylate kinase isoenzyme 1 (P00568; by similarity)
- Mesocricetus auratus (Golden hamster): Ak1, Adenylate kinase isoenzyme 1 (P86195; by similarity)
- Mus musculus (Mouse): Ak1, Adenylate kinase isoenzyme 1 (Q9R0Y5; by similarity)
- Oryctolagus cuniculus (Rabbit): AK1, Adenylate kinase isoenzyme 1 (P00569; by similarity)
- Rattus norvegicus (Rat): Ak1, Adenylate kinase isoenzyme 1 (P39069; by similarity)
- Sus scrofa (Pig): AK1, Adenylate kinase isoenzyme 1 (P00571; by similarity)

Literature: PMID:5661709
